Uptake and intracellular trafficking of rNleC
T3SS-Independent Uptake of the Short-Trip Toxin-Related Recombinant NleC Effector of Enteropathogenic Escherichia coli Leads to NF-κB p65 Cleavage. Anne-Sophie Stolle, et al. Front Cell Infect Microbiol. 2017;7:119. PMC5390045, F10

Uptake and intracellular trafficking of rNleC. (A) rNleC enters eukaryotic cells via lipid rafts and follows the endosomal-lysosomal pathway. Upon acidification of endosomes, rNleC performs a change in its three-dimensional structure and escapes from endosomal compartments into the cytosol. (EE: early endosomes, LE: late endosomes, LY: lysosomes). Protein that does not escape from endosomes is degraded. (B) Cytosolic rNleC only cleaves NF-κB p65 when the NF-κB signaling pathway is activated (for example by IL1β). Cleavage of p65 results in a C-terminal p65 fragment bound to p50, which translocates into the nucleus and an N-terminal fragment bound to RPS3, which remains in the cytosol. Without the specifier RPS3, RPS3-depent NF-κB genes such as the pro-inflammatory cytokines IL1β, IL8, or TNFα are not transcribed and innate immune responses are dampened.
